# FOXO3 (forkhead box O3)

Organism: Homo sapiens
Source: HTRIdb
Content: experimentally verified transcription factor binding to human genes, grouped by technique and paper

Chromatin Immunoprecipitation, PMID 18226221 (9):
- DDIT3 (DNA damage inducible transcript 3)
- CCNG2 (cyclin G2)
- FBXO32 (F-box protein 32)
- BTG1 (BTG anti-proliferation factor 1)
- KLHL24 (kelch like family member 24)
- KLF6 (KLF transcription factor 6)
- TXNIP (thioredoxin interacting protein)
- ZBTB1 (zinc finger and BTB domain containing 1)
- BCL6 (BCL6 transcription repressor)

Electrophoretic Mobility Shift Assay, PMID 17522055 (2):
AR, IFI27
